CCK
Organism: Homo sapiens
Protein name: Cholecystokinin

Receptors in cell-cell communication lists:
1. CCKBR (Gastrin/cholecystokinin type B receptor): listed by Baccin 2019 (via LIANA), CellChatDB (via LIANA), CellChatDB v2, CellPhoneDB (via LIANA), CellPhoneDB v5, CellTalkDB, Cellinker (via LIANA), ConnectomeDB2025, EMBRACE (via LIANA), Guide to Pharmacology (via LIANA), HPMR (via LIANA), LIANA consensus, LRdb, NeuronChatDB, NicheNet v1, NicheNet v2, OmniPath ligrecextra, Pavlicev 2017, Qiao 2014, Ramilowski 2015, connectomeDB2020, iTALK; CCK signalling; secreted signaling; KEGG: hsa04080; Signaling by Cholecystokinin; ligand-receptor; Neuropeptide; secreted ligand; literature supported; stimulation; PMID 10368033, 10438490, 8349705, 7681836, 12695525, 15068617, 15520004, 15001692, 23597562, 35672283
2. CCKAR (Cholecystokinin receptor type A): listed by Baccin 2019 (via LIANA), CellChatDB (via LIANA), CellChatDB v2, CellPhoneDB (via LIANA), CellPhoneDB v5, CellTalkDB, Cellinker (via LIANA), ConnectomeDB2025, EMBRACE (via LIANA), Guide to Pharmacology (via LIANA), HPMR (via LIANA), LIANA consensus, LRdb, NicheNet v1, NicheNet v2, OmniPath ligrecextra, Pavlicev 2017, Qiao 2014, Ramilowski 2015, connectomeDB2020, iTALK; CCK signalling; secreted signaling; KEGG: hsa04080; Signaling by Cholecystokinin; ligand-receptor; secreted ligand; literature supported; stimulation; PMID 10368033, 10400673, 11300760, 9006937, 9603948, 10595537, 35672283, 34086670
3. ADRA1A (Alpha-1A adrenergic receptor): listed by NicheNet v1; predicted
4. ADRA1B (Alpha-1B adrenergic receptor): listed by NicheNet v1; predicted
5. ADRA1D (Alpha-1D adrenergic receptor): listed by NicheNet v1; predicted
6. AGTR1 (Type-1 angiotensin II receptor): listed by NicheNet v1; predicted
7. AVPR1A (Vasopressin V1a receptor): listed by NicheNet v1; predicted
8. AVPR1B (Vasopressin V1b receptor): listed by NicheNet v1; predicted
9. BDKRB1 (B1 bradykinin receptor): listed by NicheNet v1; predicted
10. BDKRB2 (B2 bradykinin receptor): listed by NicheNet v1; predicted
11. CASR (Extracellular calcium-sensing receptor): listed by NicheNet v1; predicted
12. CHRM1 (Muscarinic acetylcholine receptor M1): listed by NicheNet v1; predicted
13. CHRM3 (Muscarinic acetylcholine receptor M3): listed by NicheNet v1; predicted
14. CHRM5 (Muscarinic acetylcholine receptor M5): listed by NicheNet v1; predicted
15. CYSLTR1 (Cysteinyl leukotriene receptor 1): listed by NicheNet v1; predicted
16. CYSLTR2 (Cysteinyl leukotriene receptor 2): listed by NicheNet v1; predicted
17. EDNRA (Endothelin-1 receptor): listed by NicheNet v1; predicted
18. EDNRB (Endothelin receptor type B): listed by NicheNet v1; predicted
19. F2R (Proteinase-activated receptor 1): listed by NicheNet v1; predicted
20. F2RL1 (Proteinase-activated receptor 2): listed by NicheNet v1; predicted
21. F2RL2 (Proteinase-activated receptor 3): listed by NicheNet v1; predicted
22. F2RL3 (Proteinase-activated receptor 4): listed by NicheNet v1; predicted
23. FFAR1 (Free fatty acid receptor 1): listed by NicheNet v1; predicted
24. FFAR2 (Free fatty acid receptor 2): listed by NicheNet v1; predicted
25. FFAR3 (Free fatty acid receptor 3): listed by NicheNet v1; predicted
26. FPR2 (N-formyl peptide receptor 2): listed by NicheNet v1; predicted
27. GCGR (Glucagon receptor): listed by NicheNet v1; predicted
28. GHSR (Growth hormone secretagogue receptor type 1): listed by NicheNet v1; predicted
29. GNRHR (Gonadotropin-releasing hormone receptor): listed by NicheNet v1; predicted
30. GPR132 (Probable G protein-coupled receptor 132): listed by NicheNet v1; predicted
31. GPR17 (Uracil nucleotide/cysteinyl leukotriene receptor): listed by NicheNet v1; predicted
32. GPR4 (G protein-coupled receptor 4): listed by NicheNet v1; predicted
33. GPR65 (G protein-coupled receptor 65): listed by NicheNet v1; predicted
34. GPR68 (G protein-coupled receptor 68): listed by NicheNet v1; predicted
35. GPR83 (G protein-coupled receptor 83): listed by ConnectomeDB2025; inferred from the human pair; PMID 35605991
36. GPRC6A (G protein-coupled receptor family C group 6 member A): listed by NicheNet v1; predicted
37. GRM1 (Metabotropic glutamate receptor 1): listed by NicheNet v1; predicted
38. GRM5 (Metabotropic glutamate receptor 5): listed by NicheNet v1; predicted
39. GRPR (Gastrin-releasing peptide receptor): listed by NicheNet v1; predicted
40. HCRTR1 (Orexin/Hypocretin receptor type 1): listed by NicheNet v1; predicted
41. HCRTR2 (Orexin receptor type 2): listed by NicheNet v1; predicted
42. HRH1 (Histamine H1 receptor): listed by NicheNet v1; predicted
43. HTR2A (5-hydroxytryptamine receptor 2A): listed by NicheNet v1; predicted
44. HTR2B (5-hydroxytryptamine receptor 2B): listed by NicheNet v1; predicted
45. HTR2C (5-hydroxytryptamine receptor 2C): listed by NicheNet v1; predicted
46. KISS1R (KiSS-1 receptor): listed by NicheNet v1; predicted
47. LPAR1 (Lysophosphatidic acid receptor 1): listed by NicheNet v1; predicted
48. LPAR2 (Lysophosphatidic acid receptor 2): listed by NicheNet v1; predicted
49. LPAR3 (Lysophosphatidic acid receptor 3): listed by NicheNet v1; predicted
50. LPAR4 (Lysophosphatidic acid receptor 4): listed by NicheNet v1; predicted
51. LPAR5 (Lysophosphatidic acid receptor 5): listed by NicheNet v1; predicted
52. LPAR6 (Lysophosphatidic acid receptor 6): listed by NicheNet v1; predicted
53. LTB4R (Leukotriene B4 receptor 1): listed by NicheNet v1; predicted
54. LTB4R2 (Leukotriene B4 receptor 2): listed by NicheNet v1; predicted
55. MCHR1 (Melanin-concentrating hormone receptor 1): listed by NicheNet v1; predicted
56. NMBR (Neuromedin-B receptor): listed by NicheNet v1; predicted
57. NMUR1 (Neuromedin-U receptor 1): listed by NicheNet v1; predicted
58. NMUR2 (Neuromedin-U receptor 2): listed by NicheNet v1; predicted
59. NPFFR1 (Neuropeptide FF receptor 1): listed by NicheNet v1; predicted
60. NPFFR2 (Neuropeptide FF receptor 2): listed by NicheNet v1; predicted
61. NPSR1 (Neuropeptide S receptor): listed by NicheNet v1; predicted
62. NTSR1 (Neurotensin receptor type 1): listed by NicheNet v1; predicted
63. NTSR2 (Neurotensin receptor type 2): listed by NicheNet v1; predicted
64. OPN4 (Melanopsin): listed by NicheNet v1; predicted
65. OXTR (Oxytocin receptor): listed by NicheNet v1; predicted
66. P2RY1 (P2Y purinoceptor 1): listed by NicheNet v1; predicted
67. P2RY10 (Putative P2Y purinoceptor 10): listed by NicheNet v1; predicted
68. P2RY2 (P2Y purinoceptor 2): listed by NicheNet v1; predicted
69. P2RY6 (P2Y purinoceptor 6): listed by NicheNet v1; predicted
70. PROKR1 (Prokineticin receptor 1): listed by NicheNet v1; predicted
71. PROKR2 (Prokineticin receptor 2): listed by NicheNet v1; predicted
72. PTAFR (Platelet-activating factor receptor): listed by NicheNet v1; predicted
73. PTGER1 (Prostaglandin E2 receptor EP1 subtype): listed by NicheNet v1; predicted
74. PTGFR (Prostaglandin F2-alpha receptor): listed by NicheNet v1; predicted
75. QRFPR (Pyroglutamylated RF-amide peptide receptor): listed by NicheNet v1; predicted
76. TACR1 (Substance-P receptor): listed by NicheNet v1; predicted
77. TACR2 (Substance-K receptor): listed by NicheNet v1; predicted
78. TACR3 (Neuromedin-K receptor): listed by NicheNet v1; predicted
79. TBXA2R (Thromboxane A2 receptor): listed by NicheNet v1; predicted
80. TRHR (Thyrotropin-releasing hormone receptor): listed by NicheNet v1; predicted
81. UTS2R (Urotensin-2 receptor): listed by NicheNet v1; predicted
82. XCR1 (Chemokine XC receptor 1): listed by NicheNet v1; predicted